Pathway figure: Klotho’s impact on diabetic nephropathy and its emerging connection to diabetic retinopathy
Paper: Klotho’s impact on diabetic nephropathy and its emerging connection to diabetic retinopathy. Anqi Tang, et al. Front Endocrinol (Lausanne). 2023;14:1180169. PMC10151763, F1
Automatic matches of the figure's words to Homo sapiens gene names (unchecked): ADAM8, CTNNB1, TGFBR3, EGR1, SMAD3, SMAD2, RHOA, SMAD4, FGF23, TLR4, IGF1R, IGF1

Caption: Klotho structure and its mechanism of action. Klotho consists of two extracellular structural domains (KL1 and KL2), a transmembrane segment (TM), and a short non-signaling cytoplasmic tail (CYT). Enzymes such as ADAM10 or ADAM17 can cleave Klotho to produce a soluble form called s-Klotho. FGF23 binds to the Klotho/FGFR1c receptor in the renal tubule to form the Klotho/FGFR/FGF23 signaling complex, which exerts multiple actions. Klotho binds to the TGF-β receptor, specifically the TβRII component, and inhibits TGF-β and its downstream pathways and molecular activation. Klotho inhibits the activation of the inflammatory NF-κB pathway and increases signaling in the Nrf2 pathway. Klotho block IGF-1 receptor signaling as well as the expression of target genes downstream of Wnt/β-catenin. Klotho inhibits inflammation and fibrosis in diabetic nephropathy through multiple pathways. KL, Klotho; FGF23, fibroblast growth factor 23; FGFR, FGF receptor; AMAD, a disintegrin and metalloproteases; TGF-β, transforming growth factor β; TβRII, TGF-β receptor type II; Egr-1, early growth response factor 1; RAS, agents renin-angiotensin system; ROS, reactive oxygen species; TLR4, toll-like receptor 4; Nrf2, nuclear factor-erythroid 2-related factor 2; NF-κB, nuclear factor κB; IGF-1, insulin-like growth factor 1; IGF-1R, IGF-1 receptor.
